LMCD1 (LIM and cysteine-rich domains 1)
Signalling relations curated in SPIKE. Organism: Homo sapiens.

Interacts with: SMURF2 (Y2H) [PMID 18157088]; TRIM63 (Y2H) [PMID 18157088]